MNXR181549: alcohol dehydrogenase [NAD(P)+]

Reaction: NADH + crocetin dialdehyde = isopimaradiene-diol + NAD(+)
Not balanced or not checked.
EC numbers: 1.1.1.71 (alcohol dehydrogenase [NAD(P)(+)])

The same reaction in each source database:
- ModelSEED rxn36223 (alcohol dehydrogenase [NAD(P)+]; ALCOHOL-DEHYDROGENASE-NADP+-RXN.c.metaexp.CPD-8660_CPD-8727_NAD_NADH; alcohol dehydrogenase [NAD(P)]; alcohol:NAD(P)+ oxidoreductase; aldehyde reductase (NADPH/NADH); retinal reductase): NAD + isopimara-7,15-diene-diol = NADH + 7 H+ + Crocetin dialdehyde
